Organism: Homo sapiens

Receptors in cell-cell communication lists:
ITGA2 (Integrin alpha-2): listed by CellTalkDB, EMBRACE (via LIANA), LRdb, NicheNet v1, NicheNet v2, OmniPath ligrecextra, Ramilowski 2015, iTALK; putative; stimulation; PMID 32196115
ITGA3 (Integrin alpha-3): listed by CellTalkDB, EMBRACE (via LIANA), LRdb, NicheNet v1, NicheNet v2, OmniPath ligrecextra, Ramilowski 2015, iTALK; putative; stimulation; PMID 32196115
ITGA6 (Integrin alpha-6): listed by CellTalkDB, EMBRACE (via LIANA), LRdb, NicheNet v1, NicheNet v2, OmniPath ligrecextra, Ramilowski 2015, iTALK; putative; PMID 32196115
ITGB1 (Integrin beta-1): listed by CellTalkDB, EMBRACE (via LIANA), LRdb, NicheNet v1, NicheNet v2, OmniPath ligrecextra, Ramilowski 2015, iTALK; putative; stimulation; PMID 32196115
ITGB4 (Integrin beta-4): listed by CellTalkDB, EMBRACE (via LIANA), LRdb, NicheNet v1, NicheNet v2, OmniPath ligrecextra, Ramilowski 2015, iTALK; putative; PMID 32196115
CD44 (CD44 antigen): listed by CellChatDB (via LIANA), CellChatDB v2, LIANA consensus, NicheNet v1, NicheNet v2, OmniPath ligrecextra; LAMININ signalling; ecm-receptor; KEGG: hsa04512; stimulation
DAG1 (Dystroglycan 1): listed by CellChatDB (via LIANA), CellChatDB v2, LIANA consensus, NicheNet v1, NicheNet v2, OmniPath ligrecextra; LAMININ signalling; ecm-receptor; KEGG: hsa04512; stimulation
SV2C (Synaptic vesicle glycoprotein 2C): listed by CellChatDB (via LIANA), CellChatDB v2, NicheNet v1, NicheNet v2, OmniPath ligrecextra; LAMININ signalling; ecm-receptor; KEGG: hsa04512; stimulation
ITGA2+ITGB1: listed by CellChatDB (via LIANA), CellChatDB v2, LIANA consensus, OmniPath ligrecextra; LAMININ signalling; ecm-receptor; KEGG: hsa04512
ITGA3+ITGB1: listed by CellChatDB (via LIANA), CellChatDB v2, LIANA consensus, OmniPath ligrecextra; LAMININ signalling; ecm-receptor; KEGG: hsa04512
ITGA6+ITGB1: listed by CellChatDB (via LIANA), CellChatDB v2, LIANA consensus, OmniPath ligrecextra; LAMININ signalling; ecm-receptor; KEGG: hsa04512
ITGA6+ITGB4: listed by CellChatDB (via LIANA), CellChatDB v2, LIANA consensus, OmniPath ligrecextra; LAMININ signalling; ecm-receptor; KEGG: hsa04512
ITGA7+ITGB1: listed by CellChatDB (via LIANA), CellChatDB v2, LIANA consensus, OmniPath ligrecextra; LAMININ signalling; ecm-receptor; KEGG: hsa04512
ITGA9+ITGB1: listed by CellChatDB (via LIANA), CellChatDB v2, LIANA consensus, OmniPath ligrecextra; LAMININ signalling; ecm-receptor; KEGG: hsa04512
ITGAV+ITGB8: listed by CellChatDB (via LIANA), CellChatDB v2, LIANA consensus, OmniPath ligrecextra; LAMININ signalling; ecm-receptor; KEGG: hsa04512
SV2A (Synaptic vesicle glycoprotein 2A): listed by CellChatDB (via LIANA), CellChatDB v2, OmniPath ligrecextra; LAMININ signalling; ecm-receptor; KEGG: hsa04512; stimulation
SV2B (Synaptic vesicle glycoprotein 2B): listed by CellChatDB (via LIANA), CellChatDB v2, OmniPath ligrecextra; LAMININ signalling; ecm-receptor; KEGG: hsa04512; stimulation
ITGA1 (Integrin alpha-1): listed by NicheNet v1, NicheNet v2
ITGA1+ITGB1: listed by CellChatDB (via LIANA), CellChatDB v2; LAMININ signalling; ecm-receptor; KEGG: hsa04512
ITGA7 (Integrin alpha-7): listed by NicheNet v1, NicheNet v2
ITGA9 (Integrin alpha-9): listed by NicheNet v1, NicheNet v2
ITGAV (Integrin alpha-V): listed by NicheNet v1, NicheNet v2
ITGB8 (Integrin beta-8): listed by NicheNet v1, NicheNet v2

Ligand: LAMC3
Protein name: Laminin subunit gamma-3